L-serine biosynthesis in Acidithiobacillus ferrooxidans (strain ATCC 23270 / DSM 14882 / CIP 104768 / NCIMB 8455) (Ferrobacillus ferrooxidans (strain ATCC 23270))

Class: Amino-acid biosynthesis

Sub-pathway: L-serine from 3-phospho-D-glycerate
Step 2 of 3: Phosphoserine aminotransferase, gene serC (AFE_0895), UniProt B7J6V1, EC 2.6.1.52
  O-phospho-L-serine + 2-oxoglutarate = 3-phosphooxypyruvate + L-glutamate [RHEA:14329]
  4-(phosphooxy)-L-threonine + 2-oxoglutarate = (R)-3-hydroxy-2-oxo-4-phosphooxybutanoate + L-glutamate [RHEA:16573]
  Cofactors: pyridoxal 5'-phosphate
  Location: Cytoplasm
  Function: Catalyzes the reversible conversion of 3-phosphohydroxypyruvate to phosphoserine and of 3-hydroxy-2-oxo-4-phosphonooxybutanoate to phosphohydroxythreonine.
  Evidence for the pathway: by sequence model
